Curated chemical-gene interactions, Comparative Toxicogenomics Database
Organism: Rattus norvegicus

Effects on cell and tissue processes:
- the compound results in increased regulation of heart rate, in Heart Atria (PMID 10523069)

Compound: Pancuronium (MeSH D010197)
